TP53 (Homo sapiens): relations recorded in Comparative Toxicogenomics Database (part 2 of 3)
Gene-to-gene relations here were derived automatically, often by joining two papers through a shared chemical. They need not mean that one gene acts on the other.

TP53 has its state changed by CYP19A1 [PMID 9435150, 16024248, 16030167, 16054388, 16569475, 21259292 and 4 more]; CYP1A1 [PMID 12727806, 12807757, 15242773, 15720144, 16167840, 17136320 and 12 more]; CYP1A2 [PMID 12807757, 15242773, 16167840, 17279779, 17909072, 19666078 and 6 more]; CYP1B1 [PMID 9168260, 12727806, 15720144, 15958554, 17279779, 19666078 and 4 more]; CYP26A1 [PMID 15674351, 18059332]; CYP26B1 [PMID 15674351, 29379198]; CYP2A6 [PMID 11376561, 15489892, 16963839, 18212800, 18779317, 19010883 and 3 more]; CYP2B6 [PMID 20709133, 22281205, 27589886, 27839851, 35435491]; CYP2C19 [PMID 9714305, 12807757, 16753831, 17030796, 17279779, 22113133 and 3 more]; CYP2C9 [PMID 15242773, 21552291, 25061110]; CYP2D6 [PMID 12807757, 15242773, 21552291, 25061110, 31102647]; CYP2E1 [PMID 10498651, 10573527, 12010862, 12705718, 12807757, 15240786 and 10 more]; CYP3A4 [PMID 12807757, 15242773, 16753831, 17030796, 17136320, 20655369 and 11 more]; CYP3A5 [PMID 12807757, 17136320, 22886373, 26302866]; CYP4A11 [PMID 15242773, 21552291, 25061110]; DCXR [PMID 15242773, 21552291, 28595002]; DDAH2 [PMID 17136320, 22886373, 30658077, 32135237]; DEGS1 [PMID 25195822]; DEK [PMID 12807757, 28558019]; DFFB [PMID 17136320, 22886373, 31401084]; DHFR [PMID 21310277, 26056802]; DNMT3B [PMID 26942697]; DUSP1 [PMID 18446786, 21911040]; EDN1; EGF [PMID 1502195, 15542774, 16768444, 16909841, 17136320, 17327663 and 4 more].
TP53 has its state changed by EGR1 [PMID 12517959, 17136320, 22886373]; ELANE [PMID 10843967, 11919081, 17136320, 22886373]; EP300 [PMID 12859901, 16024799, 17940011, 18485870, 19011621, 20228809 and 1 more]; EPAS1 [PMID 22447124]; EPHX1 [PMID 15240786, 19131562, 21402133, 32886187]; EPO [PMID 12200812, 12807757, 17136320, 22013135, 22886373, 30658077]; ERCC6; ESR1 [PMID 10531375, 16061840, 22113133, 31689473, 35504338]; ESR2 [PMID 17136320, 20463317, 22886373]; ESRRA [PMID 20351196, 22113133]; FASN [PMID 25195822, 26670611]; FCAMR [PMID 21756780, 28355232]; FGF20 [PMID 12360478, 18446786]; FGF8 [PMID 22113133]; FGF9 [PMID 22113133, 22798350]; FLG [PMID 21515331, 24380925]; FLOT1 [PMID 22669515, 31082419]; FLOT2 [PMID 22669515, 31082419]; FN1 [PMID 17136320, 17395008, 22886373]; FOLR1 [PMID 19732866, 26056802]; FSHB [PMID 8263139, 17028438, 18535249, 19081562, 19501113, 22067323 and 12 more]; FTH1 [PMID 17136320, 18931039, 22886373]; FTO [PMID 34998823]; GADD45G [PMID 17136320, 22886373, 23313378]; GCLC [PMID 10531375, 11673643, 12504668, 12807757, 16599007, 17136320 and 9 more].
TP53 has its state changed by GCLM [PMID 12807757, 12975258, 17136320, 17724089, 22886373, 25728017 and 2 more]; GDF9 [PMID 22113133, 22366471]; GLRX3 [PMID 17136320, 22886373]; GPX1 [PMID 8824885, 11502879, 15242773, 21552291, 25195822]; GSK3B [PMID 9315650, 9571186, 9620776, 10733583, 11007451, 11585729 and 8 more]; GSS [PMID 12807757, 18487201]; GSTA1 [PMID 12807757, 16890185]; GSTM1 [PMID 12807757, 15240786, 16097394, 19131562, 21925487, 25420021 and 1 more]; GSTM2 [PMID 10905636, 18446786]; GSTM3 [PMID 10905636, 18446786]; GSTO1 [PMID 16930657, 20199942, 22366412, 25281835, 30177839, 33097607]; GSTT1 [PMID 15240786, 15935803, 16097394, 19131562, 19862502, 25728017 and 2 more]; HBB [PMID 17136320, 22886373, 29255069]; HBEGF [PMID 17136320, 19193634, 22886373]; HCAR2 [PMID 15674351, 16386710]; HCAR3 [PMID 15674351, 16386710]; HDAC1 [PMID 11099047, 19810103]; HIF1A [PMID 18446786, 20042640, 27287256, 30381462]; HIPK2 [PMID 10581258, 11030628, 11101524, 11300786, 11495913, 11511362 and 115 more]; HMOX1 [PMID 12690112, 12807757, 15602829, 15674351, 17136320, 18446786 and 8 more]; HPGD [PMID 18446786, 19584167]; HRAS [PMID 10574974, 14971653, 17136320, 22307971, 22791815, 22886373]; HSD17B1 [PMID 16054388, 18855374, 22113133]; HSD17B12 [PMID 16166196, 17280614, 17641292, 22113133]; HSD17B2 [PMID 16054388, 22113133].
TP53 has its state changed by HSD17B4 [PMID 16054388, 22113133]; HSD17B7 [PMID 16054388, 22113133]; HSPA1A [PMID 9314051, 12807757, 15625077, 20624995, 22044530, 22319594 and 2 more]; HSPA1B [PMID 16513158, 16768444, 16909841, 17327663]; HSPA9 [PMID 20199942, 20375080]; HSPD1 [PMID 17136320, 20351780, 22886373]; HTN3 [PMID 15242773, 18975018, 21552291]; IAPP [PMID 15242773, 21552291, 23793354]; IFNA1 [PMID 15489892, 16005709, 16568373, 16768444, 16909841, 16963839 and 7 more]; IFNA13 [PMID 15489892, 16005709, 16568373, 16768444, 16909841, 16963839 and 7 more]; IFNB1 [PMID 16826196, 17136320, 22886373]; IFNG [PMID 15242773, 15489892, 16568373, 16768444, 16909841, 16963839 and 9 more]; IGF1 [PMID 15242773, 17136320, 17656051, 19081562, 20733350, 21239528 and 8 more]; IGF2 [PMID 22113133, 24055520]; IL10 [PMID 7582491, 12548226, 18446786]; IL13 [PMID 15242773, 21552291, 24518246]; IL18 [PMID 17136320, 19561311, 22886373]; IL1A [PMID 1502195, 8218930, 9278552, 15167967, 16768444, 16909841 and 3 more]; IL1B [PMID 1502195, 1515551, 7582491, 9266823, 10802230, 11229466 and 41 more]; IL1RN [PMID 18474811, 30658077]; IL4 [PMID 17136320, 22886373, 27634759]; IL5 [PMID 12797483, 17136320, 22886373]; IL6 [PMID 12690112, 16513158, 16768444, 16909841, 17136320, 17327663 and 6 more]; INS [PMID 12807757, 15242773, 21552291, 22031853, 26739624]; ITGA5 [PMID 16790523].
TP53 has its state changed by ITGB3 [PMID 16790523]; KAT5 [PMID 9733514, 9733515, 9843217, 9925639, 10435622, 11546806 and 6 more]; KEAP1 [PMID 12807757, 21972102]; KHK [PMID 17136320, 19158351, 22886373]; KITLG; KLF4 [PMID 12807757, 21833590]; KRAS; LAT2 [PMID 17136320, 22886373, 32587277]; LDHA [PMID 17136320, 20133848, 22886373]; LEP [PMID 10965932, 11342529, 16768444, 16909841, 17136320, 17327663 and 1 more]; LGALS1 [PMID 17136320, 20695460, 22886373]; LGALS3 [PMID 17136320, 22886373, 23994248, 34894372]; LHB [PMID 8263139, 19394185, 22113133, 23433069]; LMNA; LRP1 [PMID 27262837]; MAP2K4 [PMID 16707465, 17136320, 22886373]; MAPK1 [PMID 1406679, 8327466, 9363941, 9733515, 9843217, 9925639 and 401 more]; MAPK3 [PMID 1406679, 8327466, 9254608, 9315650, 9363941, 9467949 and 427 more]; MAPK8 [PMID 8327466, 10202145, 10570149, 10581258, 10656795, 10673500 and 119 more]; MAPK9 [PMID 8327466, 10202145, 10570149, 10581258, 10656795, 10673500 and 203 more]; MCOLN1 [PMID 16768444, 16909841, 17327663, 20864526]; MDM2 [PMID 8319905, 9153395, 9153396, 9450543, 9824166, 10347217 and 21 more]; MET [PMID 30658077, 32045588]; MFN2 [PMID 17136320, 22886373, 24898700]; MIR141 [PMID 26548909, 30658077].
TP53 has its state changed by MIR182 [PMID 16768444, 16909841, 17327663, 22045813]; MIR183 [PMID 16768444, 16909841, 17327663, 22045813]; MIR34A [PMID 25896587]; MIR497 [PMID 17136320, 21878650, 22886373]; MIR630 [PMID 20145152]; MIR96 [PMID 16768444, 16909841, 17327663, 22045813]; MOCOS [PMID 22010212, 29935280]; MPO [PMID 12807757, 16753831, 17030796, 26262998, 31288001]; MRPL41; MSH2 [PMID 21285353]; MT1A [PMID 10531375, 22995156, 35504338]; MT2A [PMID 10531375, 16402917, 17136320, 19433272, 20303360, 21328412 and 2 more]; MTA1 [PMID 19810103]; MTHFR [PMID 10334203, 11275476, 16246896, 16621645, 16690736, 17115185 and 3 more]; MYC [PMID 12226097, 12807757, 17136320, 17628013, 20620131, 22886373]; NAMPT [PMID 17136320, 20133848, 22113133, 22886373, 23315983]; NBDY [PMID 16768444, 16909841, 17327663, 23720494]; NCF1 [PMID 17136320, 21742780, 22886373]; NCF2 [PMID 17136320, 22532027, 22886373]; NFE2L1 [PMID 17136320, 22886373, 33838154]; NFE2L2 [PMID 11287661, 12807757, 17136320, 19608619, 20124447, 21327864 and 11 more]; NGB [PMID 16768444, 16909841, 17136320, 17327663, 19154338, 22886373 and 1 more]; NNMT [PMID 12807757, 31909875]; NOS2 [PMID 18446786, 21147091, 23985028]; NOX1 [PMID 17136320, 22307971, 22886373].
TP53 has its state changed by NOX4 [PMID 17136320, 22433871, 22886373, 27286880]; NPC1 [PMID 12112851, 16174794, 21518493, 35435491]; NQO1 [PMID 9343371, 12807757, 15044633, 15242773, 19608619, 21034357 and 1 more]; NR1I3 [PMID 17136320, 22886373, 32428594]; NRF1 [PMID 17136320, 21401886, 22886373]; ODC1 [PMID 17136320, 21523861, 22886373]; OGA; OTUB1 [PMID 11050162, 12807757, 30658077, 35234341]; PAK1 [PMID 12855698, 17136320, 22886373]; PARK7 [PMID 12807757, 18331584]; PARP1 [PMID 25533949]; PDGFA [PMID 17136320, 18446786, 19201774, 22886373]; PDGFB [PMID 11710721, 17136320, 21251946, 22886373]; PDGFRB [PMID 12807757, 17136320, 22886373, 29857117]; PIGR [PMID 21756780, 28355232]; PIK3R1 [PMID 17136320, 22886373, 28836394]; PINK1 [PMID 17136320, 20547144, 22886373]; PKM [PMID 11602639, 18681908, 34216621]; PLD1 [PMID 17640750, 18446786]; PLD2 [PMID 17640750, 18446786]; PNP [PMID 12928150, 19248796, 20199942, 22366412, 25281835, 30177839 and 1 more]; PON1 [PMID 12807757, 20079818, 30658077]; PON3 [PMID 12807757, 20079818, 30658077]; POR [PMID 15242773, 20561902, 21215309, 21552291, 25061110, 27558805 and 1 more]; PPARG [PMID 15674351, 17136320, 22108328, 22886373].
TP53 has its state changed by PPCDC [PMID 16768444, 16909841, 17327663, 23720494]; PRDX1 [PMID 15242773, 17136320, 21552291, 22886373, 27517622]; PRDX6 [PMID 17136320, 21166495, 22886373]; PRKAA1 [PMID 8327466, 9733514, 9733515, 9843217, 9925639, 10202145 and 134 more]; PRKAA2 [PMID 9733514, 9733515, 9843217, 9925639, 10435622, 11546806 and 6 more]; PRKCA [PMID 9254608, 9315650, 9571186, 9620776, 9739174, 10706102 and 17 more]; PRKCD [PMID 10581258, 11030628, 11101524, 11300786, 11495913, 11740489 and 115 more]; PRKD2 [PMID 30658077, 37951334]; PRKDC [PMID 1406679, 8327466, 9363941, 9733515, 9744860, 9843217 and 474 more]; PRKN [PMID 15198987, 17136320, 22886373, 31926197]; PRL [PMID 2943108, 12650681, 22113133]; PRNP [PMID 15242773, 17112476, 17136320, 19697239, 21552291, 22886373]; PRODH [PMID 16303758, 17136320, 22886373]; PSEN1 [PMID 16768444, 16909841, 17327663, 21239495]; PTEN [PMID 26548909, 30658077]; PTGDS [PMID 15674351, 16386710]; PTGES [PMID 17369862, 18446786, 19428335, 20042640]; PTGES2 [PMID 18446786]; PTGES3 [PMID 17136320, 22886373, 30204910]; PTGS1 [PMID 10231640, 10718109, 14508638, 15674351, 16386710, 16894348 and 3 more]; PTGS2 [PMID 7575673, 8621535, 8662662, 9266823, 9705326, 10231640 and 54 more]; PTK2 [PMID 12393500, 17136320, 21652541, 22886373]; PTMA [PMID 12807757, 17136320, 19442654, 22886373]; RAC1 [PMID 10973919, 12719791, 16150460, 17136320, 17950325, 22886373]; RB1CC1.
TP53 has its state changed by RDH10 [PMID 15674351, 16982809]; RELA [PMID 20199942]; RFK [PMID 12807757, 21308351]; RIPK3 [PMID 25939952]; RNF7 [PMID 17136320, 17240529, 22886373]; RPS27A [PMID 30272249]; S100A7 [PMID 17136320, 18194266, 22886373]; S100B [PMID 16376947, 17103373, 17136320, 22886373]; SAMSN1 [PMID 21756780, 28355232]; SCO1 [PMID 10334203, 11275476, 16246896, 21563821]; SCO2 [PMID 10334203, 11275476, 16246896, 21563821, 23345593]; SDR16C5 [PMID 15674351, 27793605]; SELENBP1 [PMID 10334203, 11275476, 16246896, 23720494]; SELENOK [PMID 16962588, 17136320, 22886373]; SETD7 [PMID 15525938, 17646389, 25124555]; SFRP5 [PMID 17136320, 22886373, 28834606]; SIRT1 [PMID 18446786, 18681908, 20068143, 20844277, 23257246, 24451382 and 6 more]; SIRT3 [PMID 17136320, 22886373, 27125970, 30555576]; SIRT6 [PMID 15242773, 21552291, 36356655]; SLC11A2 [PMID 10531375, 12388109, 16768444, 16909841, 17327663, 19306086 and 3 more]; SLC19A1 [PMID 16750224, 16900951, 17325736, 26056802]; SLC22A1 [PMID 19357179, 19424582, 24947867, 35435491]; SLC22A2 [PMID 19015155, 19357179, 34252480, 35435491]; SLC22A3 [PMID 19357179, 35435491]; SLC22A4 [PMID 15141020, 17124180, 18775851, 19015155, 19351845, 22010212 and 4 more].
TP53 has its state changed by SLC22A5 [PMID 15141020, 17124180, 18775851, 19015155, 19351845, 22010212 and 4 more]; SLC22A6 [PMID 12388633, 25448811, 25596134, 29738843]; SLC22A9 [PMID 12388633, 25596134]; SLC28A1 [PMID 19139132, 35435491]; SLC29A1 [PMID 16868479, 17695509, 18383843, 18992248, 20185188, 35435491]; SLC29A4 [PMID 15141020, 17124180, 18775851, 19351845, 22010212, 26025680 and 2 more]; SLC2A1 [PMID 15031205, 17064664, 34042274]; SLC30A1 [PMID 16768444, 16909841, 17327663, 18615482]; SLC30A2 [PMID 16768444, 16909841, 17065149, 17126599, 17327663, 17349999 and 2 more]; SLC30A3 [PMID 16768444, 16909841, 17327663, 17349999]; SLC30A5 [PMID 16768444, 16909841, 17234632, 17327663]; SLC30A8 [PMID 16768444, 16909841, 16984975, 17327663]; SLC31A1 [PMID 10334203, 11275476, 14678968, 15634647, 16246896, 16847145 and 6 more]; SLC31A2 [PMID 10334203, 11275476, 16246896, 24522273]; SLC39A1 [PMID 11301334, 12888280, 14525987, 15322118, 16768444, 16909841 and 3 more]; SLC39A14 [PMID 10531375, 28904291, 35504338]; SLC39A2 [PMID 12807757, 18385089]; SLC39A4 [PMID 12801924, 14709598, 15322118, 16768444, 16909841, 17126599 and 2 more]; SLC39A6 [PMID 12839489, 16768444, 16909841, 17126599, 17327663, 18272141]; SLC39A8 [PMID 10531375, 16768444, 16909841, 17327663, 18390834, 18556457 and 6 more]; SLC3A1 [PMID 17100737, 18845132, 21515331]; SLC45A4 [PMID 15242773, 21552291, 29058724]; SLC47A1 [PMID 10531375, 19015155, 19172157, 27871888, 35504338]; SLC47A2 [PMID 10531375, 27871888, 35504338]; SLC7A11 [PMID 11050162, 12807757, 30658077, 35234341].
TP53 has its state changed by SLC9A1 [PMID 15141020, 17124180, 18775851, 19351845, 22010212, 26025680 and 1 more]; SLCO1A2 [PMID 19424582, 24947867]; SLCO1B1 [PMID 12807757, 16479312, 19424582, 20199942, 22366412, 24947867 and 3 more]; SLCO1B3 [PMID 19424582, 24947867]; SLCO2A1 [PMID 19424582, 24947867]; SLCO2B1 [PMID 19424582, 24947867]; SLCO5A1 [PMID 19424582, 24947867]; SMIM1 [PMID 10334203, 11275476, 16246896, 23720494]; SMOX [PMID 12807757, 16753831, 17030796, 23707493]; SMPD1 [PMID 25195822]; SMPD2 [PMID 20518072, 25195822]; SNCA [PMID 12807757, 15234109, 15242773, 17136320, 21552291, 22886373 and 3 more]; SOD1 [PMID 8824885, 15242773, 17136320, 21552291, 22129737, 22886373]; SOD2 [PMID 10464329, 11297530, 11929863, 12031898, 12361705, 12538496 and 31 more]; SP1 [PMID 10531375, 18556457, 25446071, 25596134]; SPHK1 [PMID 25195822, 26045781]; SRSF1 [PMID 25195822]; STC1 [PMID 17136320, 22886373, 25370841]; STK17A [PMID 8327466, 10202145, 10570149, 10656795, 10673500, 10673501 and 111 more]; SULT1A1 [PMID 21756780, 24307569]; SULT1E1 [PMID 22113133]; TF [PMID 1375080, 18602874]; TGFB1 [PMID 11260395, 11710721, 12807757, 14732287, 16242776, 17136320 and 10 more]; THPO [PMID 17136320, 20523355, 22886373]; TNF [PMID 1515551, 1993070, 7532385, 7534305, 9176145, 9374527 and 58 more].
TP53 has its state changed by TNFSF10 [PMID 11750847, 15489892, 16963839, 17136320, 18779317, 19010883 and 6 more]; TP63 [PMID 21756780, 25566987]; TRAF2 [PMID 32238696]; TRAP1 [PMID 16927372, 17136320, 22886373]; TRPM7 [PMID 10531375, 16768444, 16909841, 17327663, 30770447, 32080757 and 1 more]; TRPV5 [PMID 10531375, 16768444, 16909841, 17327663, 23968883, 35504338]; TRPV6 [PMID 10531375, 16768444, 16909841, 17327663, 21146870, 23968883 and 1 more]; TXN [PMID 17136320, 17654042, 20812253, 22886373]; TXNRD1 [PMID 17136320, 22886373, 29416738]; TYR [PMID 12807757, 17136320, 20685355, 22886373]; UCP2 [PMID 12858170, 17136320, 22886373]; UGCG [PMID 25195822]; UROD [PMID 17136320, 21270338, 22886373]; USP39 [PMID 17136320, 22886373, 34822033]; VDAC1 [PMID 17136320, 22886373, 32546528]; VDAC2 [PMID 17136320, 22886373, 32546528]; VEGFA [PMID 12855698, 15242773, 17136320, 18446786, 21552291, 21681689 and 2 more]; WRN [PMID 9733514, 9733515, 9843217, 9925639, 10435622, 11546806 and 4 more]; XBP1 [PMID 17136320, 21138464, 22886373]; XDH [PMID 17136320, 19158351, 22886373]; XRCC1 [PMID 12010862, 14602524, 16097394, 16881598]; YARS1 [PMID 25533949]; YTHDF2 [PMID 34998823].
TP53 is affected by (+)-(S)-ar-turmerone [PMID 19250610]; (+)-artemisinin [PMID 30818834]; (+)-catechin [PMID 23706674]; (-)-citrinin [PMID 20929984]; (-)-epigallocatechin 3-gallate [PMID 15657356, 15764647, 15795422, 19406223, 26341291, 32512070 and 1 more]; (-)-noscapine [PMID 20674069, 22848370]; (1S)-bornane-2,3-dione [PMID 26658076]; (20R)-protopanaxadiol [PMID 31805304]; (2E,6E,10E)-geranylgeranic acid [PMID 24658405]; (R,R,R)-alpha-tocopherol [PMID 12126965]; (S)-naringenin [PMID 15795422, 27838343, 30153467]; (Z)-3-butylidenephthalide [PMID 16987298]; (Z)-ligustilide [PMID 31765699]; (aminomethyl)phosphonic acid [PMID 23983455]; 1'-acetoxychavicol acetate [PMID 24480522]; 1,1'-azobis(N,N-dimethylformamide) [PMID 17555331]; 1,10-phenanthroline [PMID 35435491]; 1,2,5,6,9,10-hexabromocyclododecane [PMID 24780359, 24960055, 32466334, 37923287]; 1,4-benzoquinone [PMID 20499891]; 1-hydroxy-1-norresistomycin [PMID 29596799]; 1-nitropyrene [PMID 10837373, 22044530]; 17alpha-ethynylestradiol [PMID 35435491]; 17beta-estradiol [PMID 14595849, 14685795, 15870704, 16053526, 17522070, 17622325 and 11 more]; 17beta-hydroxy-17-methylestra-4,9,11-trien-3-one [PMID 21134073]; 2,2',4,4',5,5'-hexachlorobiphenyl [PMID 20840854, 24954032, 27589886].
TP53 is affected by 2,2',5,5'-Tetrachlorobenzidine [PMID 35435491]; 2,2,2-tetramine [PMID 11369509, 14513838]; 2,3,4,6-tetrachlorophenol [PMID 35435491]; 2,3,5,6-tetrachlorophenol [PMID 35435491]; 2,3,7,8-tetrachlorodibenzodioxine [PMID 8640813, 9707505, 17070097, 19578757, 20299546, 22044530 and 3 more]; 2,6-dichloroindophenol [PMID 21034357]; 2-(2-amino-3-methoxyphenyl)chromen-4-one [PMID 11889192, 12131363, 15031205, 15880691, 16814113, 16928824 and 5 more]; 2-Hydroxy-6-(8,11,14-pentadecatrienyl)benzoic acid [PMID 26768552]; 2-acetamidofluorene [PMID 7728945, 10708481, 12888115, 15565650]; 2-amino-4,6-dinitrotoluene [PMID 14577614]; 2-deoxy-D-glucose [PMID 26079942]; 2-naphthylamine [PMID 18247414]; 2-pyridylethylamine [PMID 17327230]; 2-tert-butylhydroquinone [PMID 35123993]; 3',4',7-trihydroxyisoflavone [PMID 22914566]; 3,3',4,4',5-pentachlorobiphenyl [PMID 19751709, 20840854, 21703328]; 3,3',5,5'-tetraiodothyroacetic acid [PMID 35151786]; 3,3'-Dichlorobenzidine [PMID 35435491]; 3,3'-diindolylmethane [PMID 22290291]; 3,4,8-Trimethyl-1H,2H,3H-imidazo[4,5-F]quinoxalin-2-imine [PMID 23810796]; 3,6-diaminoacridine [PMID 30818834, 35435491]; 3-Nitrobenzanthrone [PMID 18765419, 34036453]; 3-aminobenzamide [PMID 22226932]; 3-bromopyruvic acid [PMID 21548882]; 3-chloropropane-1,2-diol [PMID 28070108].
TP53 is affected by 3-hydroxybutyric acid [PMID 25440059]; 3-iodoprop-2-yn-1-yl butylcarbamate [PMID 35435491]; 3-methyladenine [PMID 22927544, 23380477, 30555576]; 4'-epidoxorubicin [PMID 22914566, 26335193]; 4,4'-diisothiocyano-trans-stilbene-2,2'-disulfonic acid [PMID 10951577]; 4,4'-sulfonyldiphenol [PMID 36565802]; 4-(N-nitrosomethylamino)-1-(3-pyridyl)butan-1-one [PMID 18805435, 19931552, 20421341, 21776270, 26231820]; 4-Nerolidylcatechol [PMID 22372875, 32334110]; 4-aminofolic acid [PMID 35435491]; 4-chloroaniline [PMID 27825931]; 4-hydroperoxycyclophosphamide [PMID 18034189]; 4-hydroxy-TEMPO [PMID 15601469]; 4-hydroxynon-2-enal [PMID 11050162, 15607904]; 4-hydroxyphenyl retinamide [PMID 7811993, 16540676, 16570282, 16720286, 17159502, 17216584]; 4-methylumbelliferone [PMID 35435491]; 4-nitroquinoline N-oxide [PMID 32087850]; 4-nonylphenol [PMID 32466334]; 4-tert-octylphenol [PMID 32466334]; 5'-S-methyl-5'-thioadenosine [PMID 31712395]; 5-aminolevulinic acid [PMID 17311614]; 5-aza-2'-deoxycytidine [PMID 15753979, 16025287, 17389721, 17785578, 17977830, 17991895 and 13 more]; 5-azacytidine [PMID 35435491]; 5-chloro-7-iodoquinolin-8-ol [PMID 22627294]; 5-fluorouracil [PMID 9192825, 11750847, 12082016, 12792779, 14646558, 14665630 and 33 more]; 5-methoxypsoralen [PMID 30576070, 35435491].
TP53 is affected by 6-chloro-2,3,4,9-tetrahydro-1H-carbazole-1-carboxamide [PMID 24726431, 29545174, 35307491]; 6-oxocampestanol [PMID 32001316]; 7,12-dimethyltetraphene [PMID 20655369]; 7,8-diacetoxy-4-methylcoumarin [PMID 19061872]; 7-amino-4-hydroxy-2-naphthalenesulfonic acid [PMID 35435491]; 8-Br-cAMP [PMID 10642304, 11802967]; 9,10-phenanthroquinone [PMID 29108775]; 9,11,13-octadecatrienoic acid [PMID 15961301]; 9,9-bis(4-hydroxyphenyl)fluorene [PMID 35435491]; 9-Methoxycamptothecin [PMID 23369935]; 9-aminoacridine [PMID 16177561, 35435491]; AICA ribonucleotide [PMID 26188290, 33070465]; Acridine Orange [PMID 16177561]; Aflatoxin G1 [PMID 23907605]; Aloe emodin [PMID 19928967, 30771440]; Amidines analog [PMID 32294457]; Arg-Gly-Asp [PMID 16790523]; Arsenic [PMID 12899209, 15967209, 16251483, 17450239, 18414638, 19203779 and 8 more]; Arsenic Trioxide [PMID 10841286, 10850458, 11146441, 11775218, 11834893, 12490120 and 45 more]; Atranorin [PMID 22285236]; Atropine [PMID 12762645]; Auriculasin [PMID 30817944]; Bensulide [PMID 35435491]; Benzo[a]pyrene-7,8-diol [PMID 15698582]; Benzo[k]fluoranthene [PMID 35435491].
TP53 is affected by Bisoxatin acetate [PMID 35435491]; Bromophos-ethyl [PMID 35435491]; Butylbenzyl phthalate [PMID 31016752, 35487445]; C60 fullerene [PMID 20045429]; CARBENOXOLONE [PMID 23678415]; CD437 [PMID 16720286]; CGS-21680 [PMID 30555576]; CH-223191 [PMID 22044530, 35123993]; Ca ++ [PMID 16043423]; Calcimycin [PMID 26419736]; Carbophenothion [PMID 35435491]; Carmofur [PMID 35435491]; Cirsimarin [PMID 35710092]; Copper [PMID 10334203, 11275476, 11964141, 15880691, 16246896, 16391388 and 5 more]; Crufomate [PMID 35435491]; D-Fructose 1,6-bisphosphate [PMID 33078453]; D-mannitol [PMID 29803612]; D-penicillamine [PMID 22843330]; DDE [PMID 19545618, 27589886]; Dasatinib [PMID 29266867]; Dialifor [PMID 35435491]; Diallyl sulfide [PMID 17125941, 24650757]; Dibutyl phosphate; Dichlorophen [PMID 35435491]; Dictamnine [PMID 34861243].
TP53 is affected by Didecyldimethylammonium [PMID 32763356]; Dimefox [PMID 18418871]; Dioxins [PMID 15111621]; Dithiothreitol [PMID 17555331, 25446071]; Docetaxel [PMID 9703875, 15297405, 15970518, 16080190, 16797627, 22445862 and 1 more]; EPN [PMID 35435491]; EPZ015666 [PMID 31712395]; EUK-134 [PMID 25005833]; Eicosapentaenoic Acid [PMID 28920465]; Flavonoids analog [PMID 12082016]; GW 4064 [PMID 28496032]; Galactose [PMID 23036742, 29426000]; Glucose [PMID 20068143, 21548882, 24218232, 24451382, 26188290, 27049278 and 3 more]; Glutathione ethyl ester [PMID 17555331]; Glyphosate [PMID 25636363, 31751608, 31874349, 32800223]; Goserelin [PMID 16973256]; Gyrophoric acid [PMID 22285236]; ICI-164384 [PMID 31681507]; Iodofenphos [PMID 35435491]; Isazofos [PMID 35435491]; KU-55933 [PMID 19111594, 19502594, 22119920, 22226932, 22627294, 22927544 and 3 more]; L-ascorbic acid [PMID 20067818, 20530418, 21429301, 22245848, 25977998, 29992683 and 1 more]; LY294002 [PMID 15001399, 15763944, 16024610, 17534123, 20856197, 25305377 and 5 more]; Lithium [PMID 15475000, 17849503]; MeIQx [PMID 23810796].
TP53 is affected by Mitotane [PMID 9815696]; Monobutylphthalate [PMID 35487445]; N,N,N',N'-tetrakis(2-pyridylmethyl)ethylenediamine [PMID 12888634, 18778698, 18951928]; N,N-dimethylformamide [PMID 29984871]; N-acetyl-L-cysteine [PMID 9535218, 10951577, 14871840, 15059885, 15489221, 15496615 and 35 more]; N-acetylsphingosine [PMID 9535218]; N-benzyloxycarbonyl-L-leucyl-L-leucyl-L-leucinal [PMID 10837373, 18951928, 19699254, 20530418, 21454520, 27129209 and 2 more]; N-ethyl-N-nitrosourea [PMID 14715658, 16495775]; N-hydroxy-4-aminobiphenyl [PMID 11275476]; N-hydroxy-PhIP [PMID 33189884]; N-methyl-4-phenylpyridinium [PMID 24810058, 26357513, 26677001, 28481321, 31905670, 33737050]; N-methyl-N'-nitro-N-nitrosoguanidine [PMID 12634122, 26025680, 26921499]; N-methyl-N-nitrosourea [PMID 27233451, 29110037]; N-nitrosodiethylamine [PMID 9163691, 11751435, 14555611, 18367157, 19254457, 21776270]; N-tosyl-L-phenylalanyl chloromethyl ketone [PMID 12821135]; NAD [PMID 10334203, 12390773, 34216621]; NADP [PMID 10942736]; NS-398 [PMID 16928824, 17984113, 29242151]; Nicotine [PMID 16011614, 16601104, 18247414, 18805435, 19139119, 20727180 and 2 more]; Nitrovin [PMID 35435491]; Nonidet P-40 [PMID 26552463]; Nutlin-3 [PMID 16014563, 16439677, 16439685, 18092340, 19098008, 20530418 and 10 more]; O-(chloroacetylcarbamoyl)fumagillol [PMID 15276080]; Obacunone [PMID 21333732, 25592883]; Octicizer [PMID 30652482, 30981936].
TP53 is affected by PD 168393 [PMID 16413505]; PP2 [PMID 26056802]; Paraoxon-methyl [PMID 18418871, 35435491]; PhIP [PMID 11425520, 15635149, 17156947, 23810796, 32342131, 32466334]; Piplartine [PMID 26026911, 35085581]; Pirarubicin [PMID 35435491]; Pirimiphos-ethyl [PMID 35435491]; Promecarb [PMID 35435491]; Ptaquiloside [PMID 22143989]; Reactive blue 2 [PMID 14634213]; Resveratrol [PMID 11522280, 11889192, 11895857, 12131363, 15149879, 15542774 and 63 more]; Rosiglitazone [PMID 17018897, 17639046, 19139119, 25596134]; S-(1,2-dichlorovinyl)-L-cysteine [PMID 15967204]; S-(2-Chloroethyl)glutathione [PMID 14715658]; S-allylcysteine [PMID 31067004]; S-nitroso-L-cysteine [PMID 24451382]; S-nitroso-N-acetyl-D-penicillamine [PMID 16351512]; S-nitrosoglutathione [PMID 23985028]; SB 203580 [PMID 15734884, 17136320, 19020741, 19082730, 20191265, 21216935 and 1 more]; SB-202190 [PMID 18085531, 20067818, 25305377]; Salinomycin [PMID 34806536]; Schizandrin A [PMID 32057180]; Selenium [PMID 17523932, 19244175, 27920530]; Shikonin [PMID 28684144]; Silver [PMID 22546375, 27387714].
TP53 is affected by T-2 toxin [PMID 19524637, 21296132, 29567467, 34581912]; TDZD-8 [PMID 24824809]; Tanshinone I [PMID 16009009, 19885617, 20369472]; Tea [PMID 26800624]; Tenofovir [PMID 31545371]; Terfenadine [PMID 12244568]; Thiobencarb [PMID 35435491]; Thiocarbamates [PMID 29984871]; Thioinosine [PMID 35435491]; Tomentosin [PMID 17919456, 27922187]; Triptolide [PMID 36990132]; Tris(2-ethylhexyl) phosphate; Tryptanthrine [PMID 17482571]; Tungsten carbide [PMID 23052192]; U0126 [PMID 12710931, 22101421, 22706169, 25770930, 26056802]; Urolithin A [PMID 32179165]; Vanadium [PMID 19000753]; Vincristine [PMID 9815696, 12082016, 15131059, 17555331, 22010212]; Vitamin D metabolite [PMID 36442531]; Vitamin E [PMID 15837074, 19244175, 24664296, 30935902]; Y-27632 [PMID 11839765, 20878077]; Zinc deficiency [PMID 12107073, 12888634, 15880691, 16636310, 16768444, 18356318]; acetic acid [PMID 35750087]; acetylsalicylic acid [PMID 10942736, 12535653, 19212664]; acrolein [PMID 12807757, 16753831, 17030796, 34958888].
TP53 is affected by acrylamide [PMID 15240786, 19426797, 20734998]; acrylonitrile [PMID 33132245]; actinomycin D [PMID 10531375, 12807743, 12869419, 12927789, 16024796, 17581298 and 2 more]; adefovir pivoxil [PMID 25596134, 35435491]; aflatoxin [PMID 16007211]; aflatoxin B1 [PMID 9163691, 12619106, 15946497, 20106945, 20655369, 22100608 and 12 more]; alantolactone [PMID 22721982]; albendazole [PMID 35435491]; albendazole S-oxide [PMID 35435491]; albuterol [PMID 11802967]; aldehyde [PMID 25014914]; all-trans-retinoic acid [PMID 15254726, 15674351, 16054129, 16461808, 16473924, 16720286 and 10 more]; alliin [PMID 16351512]; allose [PMID 18930000]; alpha phellandrene [PMID 25649747]; alpha-mangostin [PMID 24480042, 26357513]; alpha-naphthoflavone [PMID 29274324, 32553695]; alsterpaullone [PMID 16055726]; alternariol [PMID 22542754]; aluminium oxide [PMID 23132795]; alvocidib [PMID 9808574, 10537362, 12589031, 15180955, 15297405]; amide [PMID 23063670]; amifostine [PMID 12618886, 16628227]; amiodarone [PMID 35641671]; ammonium chloride [PMID 29908302].